Pathway figure: Model of the functional role of parkin
Paper: Parkin Mediates Neuroprotection through Activation of IκB Kinase/Nuclear Factor-κB Signaling. Iris H. Henn, et al. J Neurosci. 2007 Feb 21;27(8):1868-1878. PMC6673568, F11
Possible Homo sapiens genes, matched automatically to the figure's text: IKBKG, IKBKB, TRAF2, NFKBIA, PRKN

Caption: Model of the functional role of parkin. Under physiological conditions, parkin promotes regulatory ubiquitylation of TRAF2 and IKKγ during stress, leading to the activation of NF-κB. As a consequence, transcription of prosurvival genes is upregulated. The activity of parkin can be modulated by stress. Under moderate stress, parkin is upregulated. For an immediate response, it is conceivable that parkin activity can be regulated by posttranslational modifications. In contrast, severe proteotoxic stress, for example induced by oxidized dopamine, causes misfolding and thus inactivation of parkin. Mutations in the parkin gene linked to familial PD also interfere with the capacity of parkin to stimulate the IKK/NF-κB signaling pathway.
